Curated chemical-gene interactions, Comparative Toxicogenomics Database
Organism: Homo sapiens

The compound results in increased expression of mRNA:
- COX4I1, COX6A1, COX7B, NDUFA7, NDUFB1, NDUFB4 (PMID 16333034)

The compound analog results in increased activity of protein:
- CASP3, CASP7 (PMID 21438635)

The compound analog results in increased cleavage of protein:
- PARP1 (PMID 21438635)

The compound analog results in increased expression of protein:
- PARP1 (PMID 21438635)

Effects on cell and tissue processes:
- 1,2-bis(2-aminophenoxy)ethane N,N,N',N'-tetraacetic acid acetoxymethyl ester inhibits the reaction [the compound results in increased apoptotic process], in HL-60 Cells (PMID 16333034)
- the compound analog results in increased apoptotic process, in T-Lymphocytes, Cell Line, Tumor (PMID 21438635)
- the compound results in increased apoptotic process, in HL-60 Cells (PMID 16333034)
- 1,2-bis(2-aminophenoxy)ethane N,N,N',N'-tetraacetic acid acetoxymethyl ester inhibits the reaction [the compound results in decreased cell population proliferation], in HL-60 Cells (PMID 16333034)
- the compound analog results in decreased cell population proliferation, in T-Lymphocytes, Cell Line, Tumor (PMID 21438635)
- the compound results in decreased cell population proliferation, in T-Lymphocytes, Cell Line, Tumor (PMID 21438635)
- the compound results in decreased cell population proliferation, in Fibroblasts, Cell Line (PMID 21438635)
- the compound results in decreased cell population proliferation, in HL-60 Cells (PMID 16333034)
- the compound results in decreased cell population proliferation, in Blood, Cell Line, Tumor (PMID 16333034)
- the compound results in decreased cell population proliferation, in Lymphocytes, Cell Line, Tumor (PMID 16333034)
- the compound results in decreased cell population proliferation, in Ovary, Cell Line, Tumor (PMID 16333034)
- the compound results in decreased cell population proliferation, in Brain, Cell Line, Tumor (PMID 16333034)
- the compound results in decreased cell population proliferation, in Pancreas, Cell Line, Tumor (PMID 16333034)
- the compound results in decreased cell population proliferation, in Lymphocytes, Tumor Cells, Cultured (PMID 16333034)
- the compound results in decreased mitochondrion organization, in HL-60 Cells (PMID 16333034)
- the compound analog results in increased negative regulation of mitotic cell cycle, in T-Lymphocytes, Cell Line, Tumor (PMID 21438635)
- the compound affects regulation of mitochondrial membrane potential, in HL-60 Cells (PMID 16333034)

Compound: OSW 1 (MeSH C106408)
